Carnitine
Danio rerio, Comparative Toxicogenomics Database, MeSH D002331

Interactions in context:
- Carnitine inhibits the reaction [Ketamine results in decreased phosphorylation of MAPK1 protein] (PMID 22027688)
- Carnitine inhibits the reaction [Ketamine results in decreased phosphorylation of MAPK3 protein] (PMID 22027688)
